Reaction class: O1a-O2a:*-C1c:C8y-C8y
KEGG reaction class RC03192 (atom-type changes at the reaction centre, the different atoms and the matched atoms)

## Substrate-product pairs
  o-Methoxyphenol / 1-(3,4-Dimethoxyphenyl)-2-(2-methoxyphenoxy)propane-1,3-diol
  o-Methoxyphenol / 1-(4-Hydroxy-3-methoxyphenyl)-2-(2-methoxyphenoxy)propane-1,3-diol
  2,4-Dichlorophenol / (R)-(2,4-Dichlorophenoxy)propanoate
  2,4-Dichlorophenol / (S)-(2,4-Dichlorophenoxy)propanoate
  4-Chloro-2-methylphenol / Mecoprop-P
  4-Chloro-2-methylphenol / (S)-2-(4-Chloro-2-methylphenoxy)propanoate

## Reactions
  (S)-(2,4-Dichlorophenoxy)propanoate + 2-Oxoglutarate + Oxygen <=> 2,4-Dichlorophenol + Pyruvate + Succinate + CO2 (R10487)
  (S)-2-(4-Chloro-2-methylphenoxy)propanoate + 2-Oxoglutarate + Oxygen <=> 4-Chloro-2-methylphenol + Pyruvate + Succinate + CO2 (R10527)
  Mecoprop-P + 2-Oxoglutarate + Oxygen <=> 4-Chloro-2-methylphenol + Pyruvate + Succinate + CO2 (R10539)
  (R)-(2,4-Dichlorophenoxy)propanoate + 2-Oxoglutarate + Oxygen <=> 2,4-Dichlorophenol + Pyruvate + Succinate + CO2 (R10542)
  1-(3,4-Dimethoxyphenyl)-2-(2-methoxyphenoxy)propane-1,3-diol + Hydrogen peroxide <=> Veratraldehyde + o-Methoxyphenol + Glycolaldehyde + H2O (R11501)
  1-(4-Hydroxy-3-methoxyphenyl)-2-(2-methoxyphenoxy)propane-1,3-diol + Hydrogen peroxide <=> 4-Hydroxy-3-methoxy-benzaldehyde + o-Methoxyphenol + Glycolaldehyde + H2O (R11503)
